Tuberculosinyl diphosphate
KEGG compound C19836
Also called: Halima-5(6),13-dien-15-yl diphosphate

[Properties]
Formula: C20H36O7P2
Exact mass: 450.1936
Mol weight: 450.44

[Reactions]
Geranylgeranyl diphosphate <=> Tuberculosinyl diphosphate (R09715, EC 5.5.1.16)
Tuberculosinyl diphosphate + Adenosine <=> 1-Tuberculosinyladenosine + Diphosphate (R12669, EC 2.5.1.153)

[Classification]
Lipids > PR  Prenol lipids > PR01 Isoprenoids > PR0104 C20 isoprenoids (diterpenes) > PR010403 Labdane and halimane diterpenoids

[Cross-references]
PubChem: 135626303
LIPIDMAPS: LMPR0104030006
PDB-CCD: 9AX[PDBj]
